# Bone morphogenetic protein 6 (gene BMP6, UniProt Q04906, HMDBP14518); also called BMP-6, VG-1-related protein, VGR-1

Organism: Rattus norvegicus
Specific function: Growth factor of the TGF-beta superfamily that plays essential roles in many developmental processes including cartilage and bone formation (By similarity). Plays also an important role in the regulation of iron metabolism by acting as a ligand for hemojuvelin/HJV (By similarity). Initiates the canonical BMP signaling cascade by associating with type I receptor ACVR1 and type II receptor ACVR2B. In turn, ACVR1 propagates signal by phosphorylating SMAD1/5/8 that travel to the nucleus and act as activators and repressors of transcription of target. Can also signal through non-canonical pathway such as TAZ-Hippo signaling cascade to modulate VEGF signaling by regulating VEGFR2 expression (By similarity).
Domains: TGF_beta (PF00019), TGFb_propeptide (PF00688)

## Associated metabolites
TGF-beta

## Pathways
Cytokine-cytokine receptor interaction (map04060); Hippo signaling pathway (map04390); Ovarian steroidogenesis (map04913); TGF-beta signaling pathway (map04350)

## Gene Ontology
Biological process: response to glucocorticoid stimulus; cell differentiation; response to retinoic acid; cellular iron ion homeostasis; inflammatory response; kidney development; positive regulation of gene expression; negative regulation of transcription from RNA polymerase II promoter; ossification; positive regulation of endothelial cell proliferation; cartilage development; immune response; endochondral ossification; positive regulation of transcription from RNA polymerase II promoter; osteoblast differentiation; positive regulation of epithelial cell proliferation; response to iron ion; male genitalia development; response to activity; positive regulation of neuron differentiation; response to magnesium ion; positive regulation of bone mineralization; positive regulation of endothelial cell differentiation; positive regulation of chondrocyte differentiation; positive regulation of peptidyl-tyrosine phosphorylation; cellular response to mechanical stimulus; positive regulation of vascular permeability; BMP signaling pathway; positive regulation of osteoblast differentiation; SMAD protein signal transduction; regulation of cell differentiation; eye development; positive regulation of lipopolysaccharide-mediated signaling pathway; positive regulation of pathway-restricted SMAD protein phosphorylation; positive regulation of SMAD protein signal transduction; cellular response to BMP stimulus; cellular response to iron ion; multicellular organismal iron ion homeostasis; negative regulation of adherens junction organization; negative regulation of cell-cell adhesion mediated by cadherin; positive regulation of aldosterone biosynthetic process; positive regulation of aldosterone secretion; type B pancreatic cell development
Cellular component: cytoplasm; extracellular space; vesicle
Molecular function: protein heterodimerization activity; growth factor activity; cytokine activity; BMP receptor binding

## References
PMID 1453478